Relations of Homo sapiens GCAWKR in Comparative Toxicogenomics Database, through Pathway Commons

GCAWKR is affected by BKM120 [PMID 36139627]; sotorasib [PMID 36139627]; trametinib [PMID 36139627].